Pathway figure: Proposed biosynthetic pathway of ectoine in H
Paper: Characterization of Biosynthetic Enzymes for Ectoine as a Compatible Solute in a Moderately Halophilic  Eubacterium, Halomonas elongata. Hisayo Ono, et al. J Bacteriol. 1999 Jan;181(1):91-99. PMC103536, F1

Caption: Proposed biosynthetic pathway of ectoine in H. elongata OUT30018.
